# HES1, oxysterol-binding protein related protein HES1 (Saccharomyces cerevisiae S288c)

Lipid-related gene in the LIPID MAPS Proteome Database (LMP007170). Gene ID 854412. UniProt P35843.

Synonyms: OSH5
Alternate names: oxysterol-binding protein related protein HES1
Function: Plays a role in ergosterol synthesis.
Similarity: Belongs to the OSBP family. {ECO:0000305}.
GO function: lipid binding (IDA); oxysterol binding (IDA); sterol transporter activity (IDA)
GO process: endocytosis (IGI); exocytosis (IGI); maintenance of cell polarity (IGI); sterol biosynthetic process (IEA); sterol transport (IDA)
Domains: Oxysterol-binding protein; Oxysterol-binding protein, conserved site